Candidate Homo sapiens genes, from OCR of the figure and alias matching: WNT5B, IMP3, BCAR4, CTNNB1, WNT3A, MIR613, WBP2, EGFR, GLI2, PDK1, NCOR1, SKI

Caption: Illustration of the crosstalk of the Hippo pathway and BCSC-related pathways. Linc-OIP5 promotes transcription via forming a positive feedback circuit between YAP and Notch signaling []. IMP3 indirectly promotes Wnt5B via miR145-5p and facilitates TAZ-driven gene expression []. YAP and TAZ can promote the Wnt/β-catenin/TCF axis and induce target genes by interaction with β-catenin, while WBP2 integrates the Hippo, Wnt, and PI3K pathway [–]. Mir-613 inhibits EGFR via directly inhibiting WBP2 and positive correlation of EGFR and WBP2 is confirmed, while EGFR promotes WBP2 phosphorylation, contributing to integration of the Wnt/β-catenin and Hippo pathways [, ]. YAP/TAZ mediate the synergistic function and oncogene expression induced by the PI3K and dysregulated Hippo pathways []. The MAPK/ERK1 pathway negatively regulates breast cancer proliferation by inhibiting YAP/TEAD []. YAP induces gene transcription and promotes glycolysis by wiring up the Hh/GLI2 axis []. The SnoN oncoprotein exerts negative feedback regulation on TGF-β signaling, while promoting TAZ signaling and enhancing gene transcription in breast cancers []. Zyxin forms a ternary complex with LATS and Siah, which facilitates the degradation of LATS, activation of YAP and subsequently cell proliferation []. The tumor suppressor Merlin can inhibit YAZ/TAZ and maintain Smad7 stability, suppressing the adaptive glycolysis facilitated by the interaction between YAP/TAZ and Smads []. Ski inhibits breast cancer by suppressing TAZ in a LATS-dependent manner or in a LATS-independent manner, in which NCoR1 is recruited by Ski and suppresses TAZ by binding to the TEAD-TAZ complex []
Paper: Utilizing the Hippo pathway as a therapeutic target for combating endocrine-resistant breast cancer. Jing Chen, et al. Cancer Cell Int. 2021;21:306. PMC8194146, F5
Pathway figure: Utilizing the Hippo pathway as a therapeutic target for combating endocrine-resistant breast cancer
